Organism: Bos taurus
Type: enzyme
EC: 2.6.1.44, 2.6.1.40, 2.6.1.18
General function: Amino acid transport and metabolism
Specific function: Can metabolize asymmetric dimethylarginine (ADMA) via transamination to alpha-keto-delta-(NN-dimethylguanidino) valeric acid (DMGV). ADMA is a potent inhibitor of nitric-oxide (NO) synthase, and this activity provides mechanism through which the kidney regulates blood pressure (By similarity).

Associated metabolites:
Glyoxylic acid; Glycine; L-Alanine; Pyruvic acid; Pyridoxal 5'-phosphate; (R)-b-aminoisobutyric acid

Protein: Alanine--glyoxylate aminotransferase 2, mitochondrial (gene AGXT2, UniProt Q17QF0, BMDBP00793)